Reaction: Plant-Ceramides-III (MNXM680678) = Plant-Ceramides-IV (MNXM680679)
Not balanced or not checked.
Compounds:
- Plant-Ceramides-III (MNXM680678; seedM:cpd27881), C19H38NO4*, charge 0, SMILES [*]C(=O)N[C@@H](CO)[C@H](O)[C@H](O)CCCCCCCCCCCCCC
- Plant-Ceramides-IV (MNXM680679; seedM:cpd27882), C19H36NO4*, charge 0, SMILES [*]C(=O)N[C@@H](CO)[C@H](O)[C@H](O)CCCC=CCCCCCCCCC

The same reaction in each source database:
- ModelSEED: Plant-Ceramides-III = 2 H+ + Plant-Ceramides-IV

Names: RXN-7798.c

Source identifiers: ModelSEED rxn24450
MetaNetX MNXR177005
